# Mdm2-binding protein
KEGG ortholog K26116
Symbol: MTBP

Pathways
  Cell cycle (map04110)

Functional classification
  KEGG Orthology (KO) > Brite Hierarchies > Protein families: genetic information processing > DNA replication proteins
  DNA replication proteins > Eukaryotic type > DNA Replication Initiation Factors > Other initiation factors

Genes in model organisms
  Homo sapiens (human): MTBP
  Mus musculus (house mouse): Mtbp
  Rattus norvegicus (rat): Mtbp
  Danio rerio (zebrafish): mtbp

References
  Brady M et al. Regulation of p53 and MDM2 activity by MTBP. Mol Cell Biol 25:545-53 (2005) doi:10.1128/MCB.25.2.545-553.2005
